A KEGG ortholog group

[Pathways]
Calcium signaling pathway (map04020)
cGMP-PKG signaling pathway (map04022)
Peroxisome - yeast (map04149)
Necroptosis (map04217)
Cellular senescence (map04218)
Neutrophil extracellular trap formation (map04613)
Alzheimer disease (map05010)
Parkinson disease (map05012)
Huntington disease (map05016)
Spinocerebellar ataxia (map05017)
Prion disease (map05020)
Pathways of neurodegeneration - multiple diseases (map05022)
Influenza A (map05164)
Human T-cell leukemia virus 1 infection (map05166)
Chemical carcinogenesis - reactive oxygen species (map05208)
Diabetic cardiomyopathy (map05415)

[Diseases]
Mitochondrial DNA depletion syndrome (H00469)
Progressive external ophthalmoplegia (H01118)

[Functional classification]
KEGG Orthology (KO) > Brite Hierarchies > Protein families: genetic information processing > Mitochondrial biogenesis
KEGG Orthology (KO) > Brite Hierarchies > Protein families: signaling and cellular processes > Transporters
Mitochondrial biogenesis > Mitochondrial DNA transcription, translation, and replication factors > Mitochondrial transcription and translation factors > Other mitochondrial DNA transcription and translation factors
Transporters > Solute carrier family (SLC) > SLC25: Mitochondrial carrier

Name of this ortholog: solute carrier family 25 (mitochondrial adenine nucleotide translocator), member 4/5/6/31
KEGG ortholog K05863
Symbol: SLC25A4S, ANT

[Genes in model organisms]
Homo sapiens (human): SLC25A4, SLC25A5, SLC25A6, SLC25A31
Mus musculus (house mouse): Slc25a4, Slc25a5, Slc25a31
Drosophila melanogaster (fruit fly): Ant2, sesB
Caenorhabditis elegans (nematode): C47E12.2, F25B4.7, ant-1.3, R07E3.4, ant-1.4, ant-1.1, ant-1.2
Saccharomyces cerevisiae (budding yeast): PET9, AAC3, AAC1
Arabidopsis thaliana (thale cress): AAC1, AAC3, AAC2, ER-ANT1, PM-ANT
Rattus norvegicus (rat): Slc25a5, Slc25a5-ps11, Slc25a5l1, Slc25a31, Slc25a4
Danio rerio (zebrafish): si:dkey-251i10.1, slc25a5, slc25a4, slc25a6
Schizosaccharomyces pombe (fission yeast): anc1
Oryza sativa japonica (Japanese rice): ANT, 4338353, 4351065, 9270318

[Cross-references]
GO: 0015207
TC: 2.A.29.1

[References]
Neckelmann N et al. cDNA sequence of a human skeletal muscle ADP/ATP translocator: lack of a leader peptide, divergence from a fibroblast translocator cDNA, and coevolution with mitochondrial DNA genes. Proc Natl Acad Sci U S A 84:7580-4 (1987) PMID:2823266
Kim YH et al. Compartmentalization of a unique ADP/ATP carrier protein SFEC (Sperm Flagellar Energy Carrier, AAC4) with glycolytic enzymes in the fibrous sheath of the human sperm flagellar principal piece. Dev Biol 302:463-76 (2007) doi:10.1016/j.ydbio.2006.10.004
